Regulated entity: CFB
Type: protein
Organism: Homo sapiens
Identifier: P00751
Protein name: Complement factor B

Curated causal relations that act on it:
- CFD (Complement factor D) up-regulates the activity of CFB by cleavage at Arg259 (GPGEQQKrKIVLDPS), Thr25 (LLSGGVTtTPWSLAR).
  Evidence (PMID 26489954; Homo sapiens, blood): The resulting proconvertase C3bB is subsequently cleaved by factor D (FD), generating the AP C3 convertase C3bBb
- CREB5 (Cyclic AMP-responsive element-binding protein 5) increases the expression of CFB by transcriptional regulation (indirect).
  Evidence (PMID 21132541; Homo sapiens, L-6 myoblast cell): Our result verified CREB5 biological regulation module in the upstream of frontal cortex of HIVE-control patients (MAPKAPK3 activation; DGKG, LY96, TNFRSF11B inhibition) and downstream (ATP6V0E1, CFB, DGKG, MX1, TGFBR3 activation; LGALS3BP, RASGRP3, RDX, STAT1 inhibition),
- CFH (Complement factor H) down-regulates the activity of CFB by binding.
  Evidence (PMID 19050261; Homo sapiens): As a regulator of the alternative pathway, FH binds to C3b and inhibits the binding of factor B to C3b, acts as a cofactor for the factor I-mediated cleavage of C3b to iC3b (cofactor activity), and accelerates the decay of C3bBb, the alternative pathway C3 convertase (decay-accelerating activity)